Organism: Campylobacter jejuni subsp. jejuni serotype O:23/36 (strain 81-176)

Sub-pathway: ADP-L-glycero-beta-D-manno-heptose from D-glycero-beta-D-manno-heptose 7-phosphate
Step 1 of 4: Bifunctional protein HldE, gene hldE (CJJ81176_1167), UniProt A1W0D6, EC 2.7.1.167, 2.7.7.70
  D-glycero-beta-D-manno-heptose 7-phosphate + ATP = D-glycero-beta-D-manno-heptose 1,7-bisphosphate + ADP + H(+) [RHEA:27473]
  D-glycero-beta-D-manno-heptose 1-phosphate + ATP + H(+) = ADP-D-glycero-beta-D-manno-heptose + diphosphate [RHEA:27465]
  Evidence for the pathway: by sequence model
Step 3 of 4: Bifunctional protein HldE, gene hldE (CJJ81176_1167), UniProt A1W0D6, EC 2.7.1.167, 2.7.7.70
  D-glycero-beta-D-manno-heptose 7-phosphate + ATP = D-glycero-beta-D-manno-heptose 1,7-bisphosphate + ADP + H(+) [RHEA:27473]
  D-glycero-beta-D-manno-heptose 1-phosphate + ATP + H(+) = ADP-D-glycero-beta-D-manno-heptose + diphosphate [RHEA:27465]
  Function: Catalyzes the phosphorylation of D-glycero-D-manno-heptose 7-phosphate at the C-1 position to selectively form D-glycero-beta-D-manno-heptose-1,7-bisphosphate.
  Function: Catalyzes the ADP transfer from ATP to D-glycero-beta-D-manno-heptose 1-phosphate, yielding ADP-D-glycero-beta-D-manno-heptose.
  Evidence for the pathway: by sequence model

Pathway: ADP-L-glycero-beta-D-manno-heptose biosynthesis (nucleotide-sugar biosynthesis) in Campylobacter jejuni subsp. jejuni serotype O:23/36 (strain 81-176).
